CelR2 - Vibrionales
Vibrionales, RegPrecise 3

Biological process: Cellobiose utilization
Effector: Cellobiose-6-phosphate
Regulator family: LacI
Regulator type: Transcription factor
Regulation mode: repressor
Genomes: Vibrio cholerae O1 biovar eltor str. N16961 (2 genes); Vibrio fischeri ES114 (6 genes); Vibrio salmonicida LFI1238 (6 genes)
Most common sites: TTTTGTAACCGGTTTCAGAA, TTCAGAAACTGGTTACATTG, ATATGTAACCGGTTACTGAA, TACTGAAACCGGTTACATTT, GCGTGTAACCGGTTACTGAA, TACTGAAACCGGTTACATTG

Regulated gene orthologs, most conserved first:
- bglA (6-phospho-beta-glucosidase (EC 3.2.1.86)): 3 of 3 genomes (VC1558, VF_0605, VSAL_I0705)
- celR2 (Transcriptional regulator for cellobiose utilization, LacI family): 3 of 3 genomes (VC1557, VF_0608, VSAL_I0708)
- celF (PTS system, cellobiose-specific IIC component (EC 2.7.1.69)): 2 of 3 genomes (VF_0603, VSAL_I0703)
- celE (PTS system, cellobiose-specific IIB component (EC 2.7.1.69)): 2 of 3 genomes (VF_0604, VSAL_I0704)
- glk (Glucokinase, ROK family (EC 2.7.1.2)): 2 of 3 genomes (VF_0606, VSAL_I0706)
- celG (PTS system, cellobiose-specific IIA component (EC 2.7.1.69)): 2 of 3 genomes (VF_0607, VSAL_I0707)
